Signed pathway graph from BioCarta. Organism: Homo sapiens.

- APP activates or gives rise to (+) P3 0-0; amyloid-beta 0-0
- ADAM10 activates or gives rise to (+) amyloid-beta 0-0
- BACE1 activates or gives rise to (+) amyloid-beta 0-0
- gamma-secretase precursor activates or gives rise to (+) Gamma Secretase
- Gamma Secretase activates or gives rise to (+) amyloid-beta 0-0

Genes (3): ADAM10, APP, BACE1

Pathway: generation of amyloid b-peptide by ps1